Curated chemical-gene interactions, Comparative Toxicogenomics Database
Organism: Mercenaria mercenaria

Effects on cell and tissue processes:
- the compound results in increased glutathione transferase activity (PMID 12638650)

Compound: aroclor 1248 (MeSH C028617)
